Data on one enzyme class from the literature (BRENDA) (part 3 of 3)

Source tissue:
- brain; Sus scrofa [Rush 1998]
- CHO cell; Cricetulus griseus [McVie-Wylie 2008]
- embryo; Arabidopsis thaliana [Gillmor 2002]
- flower; Oryza sativa [Wang 2014]
- heart; Cavia porcellus, Bos taurus [Shailubhai 1987]
- hippocampus; Homo sapiens [Kalz-Fuller 1995]
- intestine (calf); Bos taurus [Bause 1989]
- kidney; Rattus norvegicus [Rush 1998]
- kidney (calf); Bos taurus [Bause 1989]
- leaf (flag leaf); Oryza sativa [Wang 2014]
- liver; Rattus norvegicus, Bos taurus, Homo sapiens, Sus scrofa, Cavia porcellus, Mus musculus [Grinna 1980, Grinna 1979, Michael 1980, Liu 1979, Kalz-Fuller 1995, Shailubhai 1987, Bause 1989, Hakamata 2004, Rawlings 2009]
- liver (calf); Bos taurus [Bause E.; Erkens 1986, Hettkamp 1984, Hettkamp 1982, Bause 1989, Schweden 1986]
- mammary gland; Bos taurus, Cavia porcellus, Mus musculus, Rattus norvegicus [Palcic 1999, Shailubhai 1987]
- mammary gland (lactating mammary glands); Bos taurus [Palcic 1999, Shailubhai 1987]
- mammary gland (mammary microsomes); Rattus norvegicus [Shailubhai 1991]
- oviduct; Gallus gallus [Elting 1980]
- panicle; Oryza sativa [Wang 2014]
- root; Oryza sativa [Wang 2014]
- seedling; Vigna radiata [Szumilo 1986]
- shoot; Oryza sativa [Wang 2014]
- spleen; Mus musculus [Kosuge 2000]
- stem (stem base); Oryza sativa [Wang 2014]
- trophozoite; Entamoeba histolytica [Zamarripa-Morales 1999]

Post-translational modification:
- chemical conjucation of synthetic oligosaccharides bearing M6P residues, neo-rhGAA; Homo sapiens [Zhu 2009]
- glycoprotein; Saccharomyces cerevisiae [Herscovics 1999b, Romero 1997]
- glycoprotein (4 potential N-glycosylation sites); Saccharomyces cerevisiae [Dhanawansa 2002]
- glycoprotein (N-glycoprotein, N-glycosylation about 2 kDa); Rattus norvegicus [Shailubhai 1991]
- glycoprotein (N-glycoprotein, four potential N-linked glycosylation sites, N-glycosylation about 2 kDa); Saccharomyces cerevisiae [Jiang 1996]
- glycoprotein (N-glycoprotein, one N-linked high-mannose sugar chain of less than 3 kDA); Sus scrofa [Bause 1989]
- glycoprotein (single N-glycosylation site, N-glycosylation about 2-3 kDa); Homo sapiens, Sus scrofa [Kalz-Fuller 1995]
- glycoprotein (with high-mannose oligosaccharides); Saccharomyces cerevisiae, Bos taurus, Vigna radiata, Homo sapiens, Sus scrofa, Rattus norvegicus [Bause E.; Erkens 1986, Szumilo 1986, Kalz-Fuller 1995, Kalz-Fuller 1996, Shailubhai 1991, Bause 1989, Schweden 1986]

Variants:
- HP-GAA, carbohydraded engineered form, highest relative affinity to the soluble cation independent mannose-6-phosphate receptor; Cricetulus griseus [McVie-Wylie 2008]
- removal of the first 11 amino acids of the GCSI cytoplasmic tail results in relocalization from the endoplasmic reticulum to the Golgi apparatus; Arabidopsis thaliana [Saint-Jore-Dupas 2006]
- truncated form Cwht1p (E35-F833), with deletion of the N-terminus and transmembrane domain expressed as a catalytically active fragment while truncated forms Cwht2p (R320-F833) and Cwht3p (M526-F833) not detectable; Saccharomyces cerevisiae [Faridmoayer 2007]
- variant oxime-neo-rhGAA, content of mannose-6-phosphat residues increased, higher affinity for the cation-independent mannose 6-phosphate receptor; Homo sapiens [Zhu 2009]
- D404N (same mutant as D518N); Homo sapiens [Zhu 2009]
- D518N (same mutant as D404N); Homo sapiens [Zhu 2009]
- D584A (Cwht1p mutant, expressed at significantly lower concentrations than the parental Cwht1p, expressed at a lower concentration than mutant E580A, is inactive); Saccharomyces cerevisiae [Faridmoayer 2007]
- E580A (Cwht1p mutant, expressed at significantly lower concentrations than the parental Cwht1p, is inactive); Saccharomyces cerevisiae [Faridmoayer 2007]

Subunits:
- x * 83000, SDS-PAGE, reducing conditions; Bos taurus [Bause E.; Erkens 1986]
- x * 85000, SDS-PAGE, reducing conditions; Rattus norvegicus, Sus scrofa [Shailubhai 1991, Bause 1989]
- x * 94000, truncated form Cwht1p purified as a soluble non-glycosylated protein, SDS-PAGE; Saccharomyces cerevisiae [Faridmoayer 2007]
- x * 95000, SDS-PAGE, reducing conditions; Saccharomyces cerevisiae [Bause E.; Erkens 1986, Herscovics 1999b]
- dimer (calf, 2 * 83000, formation of tetramers and dimers, SDS-PAGE); Bos taurus [Schweden 1986]
- homotrimer (3 * 48800, calculated from sequence); Thermus thermophilus [Miyazaki 2015]
- tetramer (4 * 85000, SDS-PAGE reducing conditions); Bos taurus [Shailubhai 1987]
- tetramer (calf, 4 * 83000, formation of tetramers and dimers, SDS-PAGE); Bos taurus [Schweden 1986]
- tetramer (calf, 4 * 85000, SDS-PAGE); Bos taurus [Hettkamp 1984]

Molecular weight:
- 105000 Da (Cwh41p, SDS-PAGE with tunicamycin, which specifically inhibits N-glycosylation); Saccharomyces cerevisiae [Jiang 1996]
- 107000 Da (cloned CWH41 gene encodes a type-II transmembrane protein, Cwh41p, of 107 kDa, SDS-PAGE); Saccharomyces cerevisiae [Herscovics 1999b, Jiang 1996]
- 110000 Da (SDS-PAGE); Cricetulus griseus [McVie-Wylie 2008]
- 125400 Da (gel filtration); Thermus thermophilus [Miyazaki 2015]
- 150000-170000 Da (calf, gel filtration); Bos taurus [Schweden 1986]
- 316000 Da (gel fitration); Vigna radiata [Szumilo 1986]
- 320000-330000 Da (gel filtration); Bos taurus [Shailubhai 1987]
- 320000-350000 Da (calf, gel filtration); Bos taurus [Hettkamp 1984, Schweden 1986]
- 47800 Da (subunit, calculated from amino acid sequence); Candida albicans [Frade-Perez 2010]
- 48800 Da (calculated from sequence); Thermus thermophilus [Miyazaki 2015]
- 50000 Da (subunit, SDS-PAGE); Candida albicans [Frade-Perez 2010]
- 83000 Da (calf, 2 * 83000, formation of tetramers and dimers, SDS-PAGE); Bos taurus [Schweden 1986]
- 83000 Da (calf, 4 * 83000, formation of tetramers and dimers, SDS-PAGE); Bos taurus [Schweden 1986]
- 83000 Da (x * 83000, SDS-PAGE, reducing conditions); Bos taurus [Bause E.; Erkens 1986]
- 85000 Da (4 * 85000, SDS-PAGE reducing conditions); Bos taurus [Shailubhai 1987]
- 85000 Da (SDS-PAGE); Rattus norvegicus, Sus scrofa [Shailubhai 1991, Bause 1989]
- 85000 Da (calf, 4 * 85000, SDS-PAGE); Bos taurus [Hettkamp 1984]
- 85900 Da (SDS-PAGE); Escherichia coli [Tonozuka 2004]
- 92000 Da (calculated from nucleotide sequence); Homo sapiens [Herscovics 1999a, Kalz-Fuller 1995]
- 93000 Da (enzyme of 95000 Da degraded by endoglycosidase H, SDS-PAGE); Homo sapiens, Sus scrofa [Kalz-Fuller 1995]
- 94000 Da (x * 94000, truncated form Cwht1p purified as a soluble non-glycosylated protein, SDS-PAGE); Saccharomyces cerevisiae [Faridmoayer 2007]
- 95000 Da (SDS-PAGE); Homo sapiens, Sus scrofa [Kalz-Fuller 1995]
- 95000 Da (cDNA cloned, expressed in COS 1 cells, SDS-PAGE); Homo sapiens [Kalz-Fuller 1995, Kalz-Fuller 1996]
- 95000 Da (proteolytically generated soluble form of the enzyme, SDS-PAGE); Saccharomyces cerevisiae [Herscovics 1999b]
- 95000 Da (x * 95000, SDS-PAGE, reducing conditions); Saccharomyces cerevisiae [Bause E.; Erkens 1986]
- 96510 Da (calculated from amino acid sequence); Saccharomyces cerevisiae [Dhanawansa 2002]
- 97000 Da (calculated from nucleotide sequence); Saccharomyces cerevisiae [Romero 1997]
- 98000 Da (SDS-PAGE); Saccharomyces cerevisiae [Dhanawansa 2002, Faridmoayer 2004]

pH optimum:
- near neutral pH optimum; Mammalia [Herscovics 1999a]
- 5 (42); Escherichia coli [Kurakata 2008]
- 6; Entamoeba histolytica [Zamarripa-Morales 1999]
- 6-7 (recombinant enzyme, in 10 mM sodium phosphate buffer and at 37°C); Candida albicans [Frade-Perez 2010]
- 6.2; Bos taurus [Hettkamp 1984, Hettkamp 1982]
- 6.3-6.5; Vigna radiata [Szumilo 1986]
- 6.4; Sus scrofa [Kalz-Fuller 1995, Bause 1989]
- 6.5-7.5 (broad pH optimum between); Rattus norvegicus [Grinna 1979]
- 6.6-7; Bos taurus [Shailubhai 1987]
- 6.7 (calf); Bos taurus [Bause E.; Erkens 1986, Schweden 1986]
- 6.7 (sharp maximum close to); Bos taurus [Schweden 1986]
- 6.8; Saccharomyces cerevisiae [Herscovics 1999b]
- 6.8 (assay at); Saccharomyces cerevisiae [Romero 1997]
- 6.8 (pH optimum close to); Saccharomyces cerevisiae [Bause E.; Erkens 1986]
- 6.8 (rapid decrease in activity on acidic side); Saccharomyces cerevisiae [Kilker 1981]
- 7; Aspergillus brasiliensis [Miyazaki 2011]

pH range:
- 4-4.3 (37°C, 60 min); Cricetulus griseus [McVie-Wylie 2008]
- 5.5-6.8 (activity greatly decreases at pH values below 5.5 or above 6.8); Vigna radiata [Szumilo 1986]
- 5.6-7.3 (half-maximal activity at, steep decrease in activity on acidic side); Sus scrofa [Bause 1989]
- 5.8-7.4 (half-maximal activity); Bos taurus [Schweden 1986]
- 6-7.5 (half-maximal activity at); Bos taurus [Shailubhai 1987]
- 6-8 (the enzyme retains 89% and 94% of maximum activity at pH 6.0 and 8.0, respectively); Aspergillus brasiliensis [Miyazaki 2011]
- 6-8.5 (pH 6.0: about 35% of maximal activity, pH 8.5: about 15% of maximal activity, pH 5.8: no activity); Saccharomyces cerevisiae [Kilker 1981]
- 6.2-7.2 (half-maximal activity at); Saccharomyces cerevisiae [Bause E.; Erkens 1986]

Temperature optimum:
- 37 °C; Rattus norvegicus [Grinna 1980, Grinna 1979, Shailubhai 1987]
- 37 °C (assay at); Saccharomyces cerevisiae, Bos taurus, Sus scrofa [Bause E.; Erkens 1986, Romero 1997, Shailubhai 1987, Bause 1989, Schweden 1986]
- 37 °C (pH 4.0-4.3, 60 min); Cricetulus griseus [McVie-Wylie 2008]
- 42 °C (pH 5.0); Escherichia coli [Kurakata 2008]
- 47 °C; Entamoeba histolytica [Zamarripa-Morales 1999]

pI:
- 4-4.6 (CHO-GAA, IEF-Gel); Cricetulus griseus [McVie-Wylie 2008]
- 4.2-4.6 (tgGAA, IEF-Gel); Cricetulus griseus [McVie-Wylie 2008]
- 4.6-4.9 (HP-GAA, IEF-Gel); Cricetulus griseus [McVie-Wylie 2008]

pH stability:
- 3.5-10 (residual activity higher than 90%, 4°C, 30 min); Escherichia coli [Kurakata 2008]
- 6.5-7 (most stable at); Vigna radiata [Szumilo 1986]

Thermal stability:
- 25 °C (50% activity lost after 24 h, in buffer containing 1% poly(ethylene glycol) 4000: 75% activity retained after 72 h); Bos taurus [Shailubhai 1987]
- 25 °C (for 14 days, higher stability of the modified enzyme); Homo sapiens [Zhu 2009]
- 27 °C (40 h: 50% activity retained); Vigna radiata [Szumilo 1986]
- 37 °C (most activity lost during storage); Vigna radiata [Szumilo 1986]
- 4 °C (for 90 days, higher stability of the modified enzyme); Homo sapiens [Zhu 2009]
- 45 °C (loss of activity at 50°C, pH 7.5, 30 min); Escherichia coli [Kurakata 2008]

Stability:
- 1% poly(ethylene glycol) 4000 stabilizes; Bos taurus [Shailubhai 1987]
- bovine serum albumin, 1-8 mg/ml, enhances stability during assay; Saccharomyces cerevisiae [Kilker 1981]
- native form of glucosidase I is unusually resistant to non-specific proteolysis, partial digestion with trypsin requires rather high concentrations of the protease, at high, that is equimolar, concentrations of trypsin enzyme is cleaved into a defined and enzymatically active mixture of protein fragments with molecular mass of 69 kDa, 45 kDa and 29 kDa; Sus scrofa [Bause 1989]
- quite stable at all stages of purification; Saccharomyces cerevisiae [Kilker 1981]
- resistant to trypsin or subtilisin in sealed microsomal vesicles, in unsealed vesicles by the addition of 2 mg/ml Triton X-100, inactivation within 5 min; Sus scrofa [Rush 1998]
- stable to lyophilization without dialysis after step 3 of purification; Saccharomyces cerevisiae [Kilker 1981]
- trypsin hydrolysis releases polypeptides containing the alpha-glucosidase I catalytic domain, with no loss of catalytic activity; Saccharomyces cerevisiae [Faridmoayer 2004]
- unstable to dialysis against, 10 mM potassium phosphate buffer, pH 6.8, containing 0.002% Hibitane, using either dialysis bags or diafiltration; Saccharomyces cerevisiae [Kilker 1981]

Storage:
- -18°C, 10% glycerol, few weeks, no loss of activity; Vigna radiata [Szumilo 1986]
- -20°C, several months, without loss of activity; Bos taurus [Shailubhai 1987]
- -26°C, lyophilized, stable for at least 1 month; Saccharomyces cerevisiae [Kilker 1981]
- -70°C, 200 mM potassium phosphate buffer, pH 6.8, 0.8% Lubrol PX; Rattus norvegicus [Shailubhai 1991]
- -80°C; Saccharomyces cerevisiae [Faridmoayer 2007]
- 0°C, very slight loss of activity; Vigna radiata [Szumilo 1986]
- 2-4°C, 0.8% Lubrol PX, 200 mM phosphate, pH 6.8, 3 weeks, 50% enzyme activity retained, activity lost rapidly on the removal of detergent; Bos taurus [Hettkamp 1984]
- 25°C, buffer containing 1% poly(ethylene glycol) 4000, 72 h, 75% activity retained; Bos taurus [Shailubhai 1987]
- 27°C, 40 h, more than 50% activity retained; Vigna radiata [Szumilo 1986]
- 37°C, most of activity lost during storage; Vigna radiata [Szumilo 1986]
- 4°C, 1 week, without loss of activity; Bos taurus [Shailubhai 1987]
- 4°C, presence of detergent, 0.8% Lubrol PX, t1/2: 20 days; Bos taurus [Hettkamp 1984]
- 4°C, stable for several weeks; Sus scrofa [Bause 1989]
- storage of the partially purified protein for 1 month at 4°C results in complete loss of the 98000 Da band, but the enzymatic activity remains, suggesting that either one or several of the peptides contain an active catalytic fragment that is resistant to further degradation; Saccharomyces cerevisiae [Faridmoayer 2004]

Crystal structure:
- 1.67 A crystal structure and structures of the protein in complexes with glucose or glycerate are determined at 1.77 or 2.10 A resolution. Hanging-drop vapor diffusion method at 20°C; Thermus thermophilus [Miyazaki 2015]
- 1.8 A, hanging-drop vapour-diffusion method, 20°C, 30% PEG 8000, 0.6 M magnesium chloride, 100 mM Tris-HCl, pH 7.5, flash-frozen in a stream of nitrogen gas at -173°C; Escherichia coli [Tonozuka 2004]

Cloning:
- cDNA, overexpression in COS 1 cells; Homo sapiens [Kalz-Fuller 1995, Kalz-Fuller 1996]
- CWH41 gene, encodes yeast glucosidase I; Saccharomyces cerevisiae [Herscovics 1999b, Simons 1998]
- expressed in Escherichia coli BL21(DE3) cells; Candida albicans [Frade-Perez 2010]
- expressed in Escherichia coli strain JM109; Aspergillus brasiliensis [Miyazaki 2011]
- expression in Escherichia coli B834 (DE3) for selenomethionine derivates; Escherichia coli [Kurakata 2008]
- expression in Escherichia coli BL21 (DE3); Escherichia coli [Kurakata 2008]
- full-length Arabidopsis GCSI fused to GFP, stable expression in tobacco BY-2 cells; Arabidopsis thaliana [Saint-Jore-Dupas 2006]
- overexpressed in Escherichia coli BL21(DE3); Escherichia coli [Tonozuka 2004]
- yeast strains transformed with pHVX2-His carrying truncated forms of CWH41. Mutated plasmids pE580A and pD584A transformed into Escherichia coli DH5-alpha and when transformed into Saccharomyces cerevisiae AH22 for expression; Saccharomyces cerevisiae [Faridmoayer 2007]

Purification:
- calf; Bos taurus [Hettkamp 1984, Schweden 1986]
- DEAE Bio-Gel A column chromatography and Sephadex G-25 gel filtration; Candida albicans [Frade-Perez 2010]
- glutathione-agarose column chromatography, gel filtration; Aspergillus brasiliensis [Miyazaki 2011]
- HiPrep 16/10 Phenyl FF column, dialysis against 20 mM Tris-HCl pH 7.5, Q-Sepharose 16/10 anion exchange column; Escherichia coli [Tonozuka 2004]
- lactating mammary gland; Bos taurus [Palcic 1999, Shailubhai 1987]
- partial; Saccharomyces cerevisiae [Herscovics 1999b]
- partial, calf; Bos taurus [Michael 1980]
- partial, soluble glucosidase I; Saccharomyces cerevisiae [Kilker 1981, Herscovics 1999b]
- soluble form; Saccharomyces cerevisiae [Dhanawansa 2002, Faridmoayer 2004]
- truncated form Cwht1p purified as a soluble non-glycosylated protein to approximately 90% homogeneity by a combination of ammonium sulfate precipitation, anion-exchange chromatography and immobilized metal affinity chromatography; Saccharomyces cerevisiae [Faridmoayer 2007]

Application:
- analysis (contributes to knowledge of N-glycan biosynthesis); Saccharomyces cerevisiae [Herscovics 1999b]
- analysis (structural analysis of lipid-linked oligosaccharide precursor of asparaginyl oligosaccharides); Rattus norvegicus, Talaromyces funiculosus [Liu 1979]
- analysis (using the processing glucosidase activity as latency marker for topological studies with microsomal vesicles from nongluconeogenic tissues in addition to brain and cultured mammalian cells lacking glucose 6-phosphate phosphatase, to assess the intactness of microsomal vesicles); Rattus norvegicus, Sus scrofa [Rush 1998]
- medicine (treatment of Pompe Disease); Cricetulus griseus, Homo sapiens [McVie-Wylie 2008, Zhu 2009]
- pharmacology (enzyme is an inhibitor target for antiviral agents that interfere with the formation of essential glycoproteins required in viral assembly, secretion and infectivity); Saccharomyces cerevisiae, Bos taurus [Palcic 1999]
- pharmacology (glucosidase I may be a target for antiviral and antitumor drugs, glucosidase I inhibitors are potentially useful as antiviral, antitumor and antimetastatic agents); Mammalia, Homo sapiens, Saccharomyces cerevisiae, Bos taurus [Herscovics 1999a, Herscovics 1999b, Palcic 1999]

Organism:
- hen; Gallus gallus [Elting 1980]

Specific activity (µmol/min/mg):
- additional information; Gallus gallus [Elting 1980]

pH Optimum:
- 6.5 8 broad pH optimum between; Gallus gallus [Elting 1980]
- near neutral pH optimum; Gallus gallus [Elting 1980]

Enzyme: EC 3.2.1.106: mannosyl-oligosaccharide glucosidase.
Names used:
- acid alpha-glucosidase; Cricetulus griseus, Homo sapiens [McVie-Wylie 2008, Zhu 2009]
- alpha-glucosidase I; Rattus norvegicus, Saccharomyces cerevisiae, Dengue virus, West Nile virus, Bovine viral diarrhea virus 1, Candida albicans, Arabidopsis thaliana, Oryza sativa [Hakamata 2004, Faridmoayer 2007, Chang 2009, Frade-Perez 2010, Boulaflous 2009, Rawlings 2009, Wang 2014]
- CHO-GAA; Cricetulus griseus [McVie-Wylie 2008]
- CWH41; Saccharomyces cerevisiae [Herscovics 1999b, Simons 1998, Romero 1997, Dhanawansa 2002]
- Cwh41p; Saccharomyces cerevisiae, Candida albicans [Faridmoayer 2007, Frade-Perez 2010]
- Cwh41p (CWH41 gene encodes a type-II transmembrane protein, Cwh41p); Saccharomyces cerevisiae [Herscovics 1999b]
- Cwh41p (CWH41 gene encodes glucosidase I); Saccharomyces cerevisiae [Simons 1998, Romero 1997]
- Cwh41p (Cwh41p is yeast glucosidase I); Saccharomyces cerevisiae [Romero 1997]
- Cwh41p (calcofluor white hypersensitivity); Saccharomyces cerevisiae [Herscovics 1999b, Romero 1997, Jiang 1996]
- GAA; Cricetulus griseus [McVie-Wylie 2008]
- GCSI; Arabidopsis thaliana [Saint-Jore-Dupas 2006, Boulaflous 2009]
- glucosidase 1; Homo sapiens [Sadat 2014]
- glucosidase I; Mus musculus, Homo sapiens, Arabidopsis thaliana [Ruddock 2006, Saint-Jore-Dupas 2006]
- glycoengineered acid alpha-glucosidase; Homo sapiens [Zhu 2009]
- HP-GAA; Cricetulus griseus [McVie-Wylie 2008]
- K12 YgjK protein; Escherichia coli [Tonozuka 2004]
- KNOPF; Arabidopsis thaliana [Gillmor 2002]
- mannosyl-oligosaccharide glucosidase; Saccharomyces cerevisiae, Homo sapiens, Oryza sativa [Faridmoayer 2007, Sadat 2014, Wang 2014]
- mannosylglycerate hydrolase; Thermus thermophilus [Miyazaki 2015]
- MOGS; Homo sapiens, Oryza sativa [Sadat 2014, Wang 2014]
- oxime-neo-rhGAA; Homo sapiens [Zhu 2009]
- PGI; Aspergillus brasiliensis [Miyazaki 2011]
- processing alpha-glucosidase I; Saccharomyces cerevisiae, Aspergillus brasiliensis [Faridmoayer 2007, Miyazaki 2011]
- rhGAA; Cricetulus griseus, Homo sapiens [McVie-Wylie 2008, Zhu 2009]
- tgGAA; Cricetulus griseus [McVie-Wylie 2008]
- Tt8MGH; Thermus thermophilus [Miyazaki 2015]
- YgjK; Escherichia coli [Kurakata 2008]

References:
[Grinna 1980] Grinna, L.S.; Robbins, P.W. Substrate specificities of rat liver microsomal glucosidases which process glycoproteins (1980), J. Biol. Chem., 255, 2255-2258.
[Bause E.; Erkens 1986] Bause E.; Erkens, R.; Schweden, J.; Jaenicke, L. Purification and characterization of trimming glucosidase I from Saccharomyces cerevisiae (1986), FEBS Lett., 206, 208-212.
[Kilker 1981] Kilker, R.D.Jr.; Saunier, B.; Tkacz, J.S.; Herscovics, A. Partial purification from Saccharomyces cerevisiae of a soluble glucosidase which removes the terminal glucose from the oligosaccharide Glc3Man9GlcNAc2 (1981), J. Biol. Chem., 256, 5299-5303.
[Hettkamp 1984] Hettkamp, H.; Legler, G.; Bause, E. Purification by affinity chromatography of glucosidase I, an endoplasmic reticulum hydrolase involved in the processing of asparagine-linked oligosaccharides (1984), Eur. J. Biochem., 142, 85-90.
[Grinna 1979] Grinna, L.S.; Robbins, P.W. Glycoprotein biosynthesis. Rat liver microsomal glucosidases which process oligosaccharides (1979), J. Biol. Chem., 254, 8814-8818.
[Michael 1980] Michael, J.M.; Kornfeld, S. Partial purification and characterization of the glucosidases involved in the processing of asparagine-linked oligosaccharides (1980), Arch. Biochem. Biophys., 199, 249-258.
[Zamarripa-Morales 1999] Zamarripa-Morales, S.; Villagomez-Castro, J.C.; Calvo-Mendez, C.; Flores-Carreon, A.; Lopez-Romero, E. Entamoeba histolytica: identification and properties of membrane-bound and soluble alpha-glucosidases (1999), Exp. Parasitol., 93, 109-115.
[Herscovics 1999a] Herscovics, A. Importance of glycosidases in mammalian glycoprotein biosynthesis (1999), Biochim. Biophys. Acta, 1473, 96-107.
[Herscovics 1999b] Herscovics, A. Processing glycosidases of Saccharomyces cerevisiae (1999), Biochim. Biophys. Acta, 1426, 275-285.
[Palcic 1999] Palcic, M.M.; Scaman, C.H.; Otter, A.; Szpacenko, A.; Romaniouk, A.; Li, Y.X.; Vijay, I.K. Processing alpha-glucosidase I is an inverting glycosidase (1999), Glycoconj. J., 16, 351-355.
[Rush 1998] Rush, J.S.; Waechter, C.J. Topological studies on the enzymes catalyzing the biosynthesis of Glc-P-dolichol and the triglucosyl cap of Glc3Man9GlcNAc2-P-P-dolichol in microsomal vesicles from pig brain: use of the processing glucosidases I/II as latency markers (1998), Glycobiology, 8, 1207-1213.
[Kosuge 2000] Kosuge, T.; Tamura, T.; Nariuchi, H.; Toyoshima, S. Effect of inhibitors of glycopotein processing on cytokine secretion and production in anti CD3-stimulated T cells (2000), Biol. Pharm. Bull., 23, 1-5.
[Elting 1980] Elting, J.J.; Chen, W.W.; Lennarz, W.J. Characterization of a glucosidase involved in an initial step in the processing of oligosaccharide chains (1980), J. Biol. Chem., 255, 2325-2331.
[Szumilo 1986] Szumilo, T.; Kaushal, G.P.; Elbein, A.D. Purification and properties of glucosidase I from mung bean seedlings (1986), Arch. Biochem. Biophys., 247, 261-271.
[Hettkamp 1982] Hettkamp, H.; Bause, E.; Legler, G. Inhibition by nojirimycin and 1-deoxynojirimycin of microsomal glucosidases from calf liver acting on the glycoprotein oligosaccharides Glc1-3Man9GlcNAc2 (1982), Biosci. Rep., 2, 899-906.
[Liu 1979] Liu, T.; Stetson, B.; Turco, S.J.; Hubbard, S.C.; Robbins, P.W. Arrangement of glucose residues in the lipid-linked oligosaccharide precursor of asparaginyl oligosaccharides (1979), J. Biol. Chem., 254, 4554-4559.
[Kalz-Fuller 1995] Kalz-Fuller, B.; Bieberich, E.; Bause, E. Cloning and expression of glucosidase I from human hippocampus (1995), Eur. J. Biochem., 231, 344-351.
[Kalz-Fuller 1996] Kalz-Fuller, B.; Heidrich-Kaul, C.; N๖then, M; Bause, E.; Schwanitz, G. Localization of the human glucosidase I gene to chromosome 2p12-p13 by fluorescence in situ hybridization and PCR analysis of somatic cell hybrids (1996), Genomics, 34, 442-443.
[Simons 1998] Simons, J.F.; Ebersold, M.; Helenius, A. Cell wall 1,6-beta-glucan synthesis in Saccharomyces cerevisiae depends on ER glucosidases I and II, and the molecular chaperone BiP/Kar2p (1998), EMBO J., 17, 396-405.
[Romero 1997] Romero, P.A.; Dijkgraaf, G.J.P.; Shahinian, S.; Herscovics, A.; Bussey, H. The yeast CWH41 gene encodes glucosidase I (1997), Glycobiology, 7, 997-1004.
[Jiang 1996] Jiang, B.; Sheraton, J.; Ram, A.F.J.; Dijkgraaf, G.J.P.; Klis, F.M.; Bussey, H. CWH41 encodes a novel endoplasmic reticulum membrane N-glycoprotein involved in beta1,6-glucan assembly (1996), J. Bacteriol., 178, 1162-1171.
[Shailubhai 1987] Shailubhai, K.; Pratta, M.A.; Vijay, I.K. Purification and characterization of glucosidase I involved in N-linked glycoprotein processing in bovine mammary gland (1987), Biochem. J., 247, 555-562.
[Shailubhai 1991] Shailubhai, K.; Pukazhenthi, B.S.; Saxena, E.S.; Varma, G.M.; Vijay, I.K. Glucosidase I, a transmembrane endoplasmic reticular glycoprotein with a luminal catalytic domain (1991), J. Biol. Chem., 266, 16587-16593.
[Bause 1989] Bause, E.; Schweden, J.; Gross, A.; Orthen, B. Purification and characterization of trimming glucosidase I from pig liver (1989), Eur. J. Biochem., 183, 661-669.
[Schweden 1986] Schweden, J.; Borgmann, C.; Legler, G.; Bause, E. Characterization of calf liver glucosidase I and its inhibition by basic sugar analogs (1986), Arch. Biochem. Biophys., 248, 335-340.
[Dhanawansa 2002] Dhanawansa, R.; Faridmoayer, A.; Van der Merwe, G.; Li, Y.X.; Scaman, C.H. Overexpression, purification, and partial characterization of Saccharomyces cerevisiae processing alpha glucosidase I (2002), Glycobiology, 12, 229-234.
[Hakamata 2004] Hakamata, W.; Muroi, M.; Nishio, T.; Oku, T.; Takatsuki, A. Recognition properties of processing alpha-glucosidase I and alpha-glucosidase II (2004), J. Carbohydr. Chem., 23, 27-39.
[Gillmor 2002] Gillmor, C.S.; Poindexter, P.; Lorieau, J.; Palcic, M.M.; Somerville, C. Alpha-glucosidase I is required for cellulose biosynthesis and morphogenesis in Arabidopsis (2002), J. Cell. Biol., 156, 1003-1013.
[Faridmoayer 2004] Faridmoayer, A.; Scaman, C.H. An improved purification procedure for soluble processing alpha-glucosidase I from Saccharomyces cerevisiae overexpressing CWH41 (2004), Protein Expr. Purif., 33, 11-18.
[Tonozuka 2004] Tonozuka, T.; Uechi, A.; Mizuno, M.; Ichikawa, K.; Nishikawa, A.; Sakano, Y. Crystallization and preliminary X-ray analysis of Escherichia coli K12 YgjK protein, a member of glycosyl hydrolase family 63 (2004), Acta Crystallogr. Sect. D, 60, 1284-1285.
[Faridmoayer 2007] Faridmoayer, A.; Scaman, C.H. Truncations and functional carboxylic acid residues of yeast processing alpha-glucosidase I (2007), Glycoconj. J., 24, 429-437.
[Ruddock 2006] Ruddock, L.W.; Molinari, M. N-glycan processing in ER quality control (2006), J. Cell Sci., 119, 4373-4380.
[Saint-Jore-Dupas 2006] Saint-Jore-Dupas, C.; Nebenfuehr, A.; Boulaflous, A.; Follet-Gueye, M.L.; Plasson, C.; Hawes, C.; Driouich, A.; Faye, L.; Gomord, V. Plant N-glycan processing enzymes employ different targeting mechanisms for their spatial arrangement along the secretory pathway (2006), Plant Cell, 18, 3182-3200.
[McVie-Wylie 2008] McVie-Wylie, A.J.; Lee, K.L.; Qiu, H.; Jin, X.; Do, H.; Gotschall, R.; Thurberg, B.L.; Rogers, C.; Raben, N.; OCallaghan, M.; Canfield, W.; Andrews, L.; McPherson, J.M.; Mattaliano, R.J. Biochemical and pharmacological characterization of different recombinant acid alpha-glucosidase preparations evaluated for the treatment of Pompe disease (2008), Mol. Genet. Metab., 94, 448-455.
[Kurakata 2008] Kurakata, Y.; Uechi, A.; Yoshida, H.; Kamitori, S.; Sakano, Y.; Nishikawa, A.; Tonozuka, T. Structural insights into the substrate specificity and function of Escherichia coli K12 YgjK, a glucosidase belonging to the glycoside hydrolase family 63 (2008), J. Mol. Biol., 381, 116-128.
[Zhu 2009] Zhu, Y.; Jiang, J.L.; Gumlaw, N.K.; Zhang, J.; Bercury, S.D.; Ziegler, R.J.; Lee, K.; Kudo, M.; Canfield, W.M.; Edmunds, T.; Jiang, C.; Mattaliano, R.J.; Cheng, S.H. Glycoengineered Acid alpha-Glucosidase With Improved Efficacy at Correcting the Metabolic Aberrations and Motor Function Deficits in a Mouse Model of Pompe Disease (2009), Mol. Ther., 17, 954-963.
[Chang 2009] Chang, J.; Wang, L.; Ma, D.; Qu, X.; Guo, H.; Xu, X.; Mason, P.M.; Bourne, N.; Moriarty, R.; Gu, B.; Guo, J.T.; Block, T.M. Novel imino sugar derivatives demonstrate potent antiviral activity against flaviviruses (2009), Antimicrob. Agents Chemother., 53, 1501-1508.
[Frade-Perez 2010] Frade-Perez, M.D.; Hernandez-Cervantes, A.; Flores-Carreon, A.; Mora-Montes, H.M. Biochemical characterization of Candida albicans alpha-glucosidase I heterologously expressed in Escherichia coli (2010), Antonie van Leeuwenhoek, 98, 291-298.
[Boulaflous 2009] Boulaflous, A.; Saint-Jore-Dupas, C.; Herranz-Gordo, M.; Pagny-Salehabadi, S.; Plasson, C.; Garidou, F.; Kiefer-Meyer, M.; Ritzenthaler, C.; Faye, L.; Gomord, V. Cytosolic N-terminal arginine-based signals together with a luminal signal target a type II membrane protein to the plant ER (2009), BMC Plant Biol., 9, 144.
[Rawlings 2009] Rawlings, A.; Lomas, H.; Pilling, A.; Lee, M.; Alonzi, D.; Rountree, J.; Jenkinson, S.; Fleet, G.; Dwek, R.; Jones, J.; Butters, T. Synthesis and biological characterisation of novel N-alkyl-deoxynojirimycin glucosidase inhibitors (2009), ChemBioChem, 10, 1101-1105.
[Miyazaki 2011] Miyazaki, T.; Matsumoto, Y.; Matsuda, K.; Kurakata, Y.; Matsuo, I.; Ito, Y.; Nishikawa, A.; Tonozuka, T. Heterologous expression and characterization of processing alpha-glucosidase I from Aspergillus brasiliensis ATCC 9642 (2011), Glycoconj. J., 28, 563-571.
[Sadat 2014] Sadat, M.A.; Moir, S.; Chun, T.W.; Lusso, P.; Kaplan, G.; Wolfe, L.; Memoli, M.J.; He, M.; Vega, H.; Kim, L.J.; Huang, Y.; Hussein, N.; Nievas, E.; Mitchell, R.; Garofalo, M.; Louie, A.; Ireland, D.C.; Grunes, C.; Cimbro, R.; Patel, V.; Holzapfel, G.; Salahuddin, D.; Bristol, T.; Adams, D.; Marciano, B.E. Glycosylation, hypogammaglobulinemia, and resistance to viral infections (2014), N. Engl. J. Med., 370, 1615-1625.
[Wang 2014] Wang, S.; Xu, Y.; Li, Z.; Zhang, S.; Lim, J.M.; Lee, K.O.; Li, C.; Qian, Q.; Jiang, d.e..A.; Qi, Y. OsMOGS is required for N-glycan formation and auxin-mediated root development in rice (Oryza sativa L.) (2014), Plant J., 78, 632-645.
[Miyazaki 2015] Miyazaki, T.; Ichikawa, M.; Iino, H.; Nishikawa, A.; Tonozuka, T. Crystal structure and substrate-binding mode of GH63 mannosylglycerate hydrolase from Thermus thermophilus HB8 (2015), J. Struct. Biol., 190, 21-30 .